ROS Detoxification in an organism that the file does not name
Subsystem of Published model iMA945, a genome-scale metabolic model of an organism that the file does not name. It holds 2 reactions.
The model file names no subsystems; reactions are grouped by the subsystem or pathway that their identifiers have in BiGG, VMH, KEGG or MetaCyc, so a group may be only a fragment of its pathway.

1. catalase, EC 1.11.1.21, 1.11.1.6
   2 h2o2 -> 2 h2o + o2  (cytoplasm)

2. superoxide dismutase, EC 1.15.1.1
   2 h + 2 o2s -> h2o2 + o2  (cytoplasm)